IL6R: innate immunity interactions
Curated in InnateDB. Organism: Homo sapiens.

ADAM17 interacts with IL6R (physical association). pull down, epithelial cell, embryonic kidney cell line, PMID 24790088
Complex of 3 interactors (physical association). solid phase assay, PMID 14656210; chromatography technology, PMID 15895091; electron microscopy, PMID 15895091
GLI2 interacts with IL6R (physical association; IL6R dna). chromatin immunoprecipitation assay, B cell, bone marrow, PMID 26238488
IL6 interacts with IL6R (physical association). molecular sieving, PMID 8702737; biochemical, PMID 7744001; affinity chromatography technology, PMID 9028955; coimmunoprecipitation, PMID 9694899; anti bait coimmunoprecipitation, PMID 7744875; solid phase assay, PMID 8706672; chromatography technology, PMID 15895091; nuclear magnetic resonance, PMID 14557255; solid phase assay, PMID 9694899; affinity chromatography technology, PMID 2788034; pull down, PMID 11238858
IL6R interacts with Il6st (physical association). coimmunoprecipitation, B-cell lymphoma cell, PMID 2788034; anti bait coimmunoprecipitation, lymphocyte, PMID 2788034
IL6ST interacts with IL6R (physical association). anti bait coimmunoprecipitation, PMID 7744875; solid phase assay, PMID 8706672; coimmunoprecipitation, B cell, plasmacytoma cell line, PMID 2788034; coimmunoprecipitation, PMID 9694899; anti bait coimmunoprecipitation, B cell, plasmacytoma cell line, PMID 2788034; affinity chromatography technology, PMID 2788034
ZFP91 interacts with IL6R (physical association). coimmunoprecipitation, PMID 12643274